oxybutynin
Mus musculus, Comparative Toxicogenomics Database, MeSH C005419

Oxybutynin binds to protein:
- Drd2 (PMID 10888308)
